MNXR122856: oleoyl-[acyl-carrier-protein] hydrolase

Reaction: a petroselinoyl-[acp] + H2O = H(+) + (6Z)-octadecenoate + a soluble [acyl-carrier protein]
Mass and charge balanced.
Compounds:
- a petroselinoyl-[acp] (MNXM12624; metacycM:Petroselinoyl-ACPs), C32H57N3O9PS*2, charge -1, SMILES [*]N[C@@H](COP(=O)([O-])OCC(C)(C)[C@@H](O)C(=O)NCCC(=O)NCCSC(=O)CCCC/C=C\CCCCCCCCCCC)C([*])=O
- H2O (WATER; mnx:WATER), H2O, charge 0, SMILES [H]O[H]
- H(+) (MNXM1; mnx:PROTON), H, charge 1, SMILES [H+]
- (6Z)-octadecenoate (MNXM732329; chebi:32375), C18H33O2, charge -1, SMILES CCCCCCCCCCC/C=C\CCCCC(=O)[O-]
- a soluble [acyl-carrier protein] (MNXM740695; metacycM:ACP), C14H25N3O8PS*2, charge -1, SMILES [*]N[C@@H](COP(=O)([O-])OCC(C)(C)[C@@H](O)C(=O)NCCC(=O)NCCS)C([*])=O
EC numbers: 3.1.2.14 (oleoyl-[acyl-carrier-protein] hydrolase)

The same reaction in each source database:
- MetaCyc RXN-9551: a petroselinoyl-[acp] + H2O => petroselinate + a soluble [acyl-carrier protein] + H+
